A KEGG ortholog group

Functional classification:
  KEGG Orthology (KO) > Not Included in Pathway or Brite > Unclassified: genetic information processing > Viral proteins

Name of this ortholog: Autographiviridae endonuclease VII
KEGG ortholog K27287
